Spikelet meristem development

Organism: Oryza sativa
Source: Plant Reactome R-OSA-9608751

Parent pathway: Reproductive meristem phase change